MNXR167994: reaction in the MetaNetX namespace

Reaction: 1-O-dodecyl-sn-glycero-3-phosphocholine + H(+) + acetate = 1-O-dodecyl-2-acetyl-sn-glycero-3-phosphocholine + H2O
Mass and charge balanced.
Compounds:
- 1-O-dodecyl-sn-glycero-3-phosphocholine (MNXM146831; chebi:78104), C20H44NO6P, charge 0, SMILES CCCCCCCCCCCCOC[C@@H](O)COP(=O)([O-])OCC[N+](C)(C)C
- H(+) (MNXM1; mnx:PROTON), H, charge 1, SMILES [H+]
- acetate (MNXM26; chebi:30089), C2H3O2, charge -1, SMILES CC(=O)[O-]
- 1-O-dodecyl-2-acetyl-sn-glycero-3-phosphocholine (MNXM70769; chebi:78103), C22H46NO7P, charge 0, SMILES CCCCCCCCCCCCOC[C@H](COP(=O)([O-])OCC[N+](C)(C)C)OC(C)=O
- H2O (WATER; mnx:WATER), H2O, charge 0, SMILES [H]O[H]

The same reaction in each source database:
- Rhea 41372: 1-O-dodecyl-2-acetyl-sn-glycero-3-phosphocholine + H2O = 1-O-dodecyl-sn-glycero-3-phosphocholine + acetate + H(+)
